lead nitrate
Anabas testudineus, Comparative Toxicogenomics Database, MeSH C017461

Lead nitrate results in increased expression of protein:
- HSC70, NFE2L2A, NQO1 (PMID 37655692)

Lead nitrate results in decreased expression of protein:
- KEAP1B (PMID 37655692)

Effects on cell and tissue processes:
- lead nitrate results in increased L-alanine:2-oxoglutarate aminotransferase activity, in Blood, Serum (PMID 37655692)
- lead nitrate results in increased L-aspartate:2-oxoglutarate aminotransferase activity, in Blood, Serum (PMID 37655692)
- lead nitrate results in increased positive regulation of alkaline phosphatase activity, in Blood, Serum (PMID 37655692)
- lead nitrate results in increased positive regulation of catalase activity, in Erythrocytes (PMID 37655692)
- lead nitrate results in increased positive regulation of catalase activity, in Liver (PMID 37655692)
- lead nitrate results in increased positive regulation of cellular response to oxidative stress, in Liver (PMID 37655692)
- lead nitrate results in increased positive regulation of glutathione biosynthetic process, in Liver (PMID 37655692)
- lead nitrate results in increased positive regulation of glutathione biosynthetic process, in Erythrocytes (PMID 37655692)
- lead nitrate results in increased positive regulation of lipid catabolic process, in Erythrocytes (PMID 37655692)
- lead nitrate results in increased positive regulation of lipid catabolic process, in Liver (PMID 37655692)
- lead nitrate results in increased positive regulation of reactive oxygen species biosynthetic process, in Liver (PMID 37655692)
